Organism: Streptococcus pyogenes MGAS10270
EC: 7.4.2.11
Specific function: Part of the ABC transporter complex MetNIQ involved in methionine import. Responsible for energy coupling to the transport system.
Domains: ABC_tran (PF00005), NIL (PF09383)

Pathways
ABC transporters (map02010)

Gene Ontology
Cellular component: plasma membrane
Molecular function: ATP binding; ABC-type D-methionine transporter activity

References
PMID 16636287

Protein: Methionine import ATP-binding protein MetN (gene METN, UniProt Q1JII9, HMDBP13329)